lipid IVA biosynthesis

Organism: Arabidopsis thaliana
Source: AraCyc 15.0

Identifier: NAGLIPASYN-PWY
Synonyms: lipid-A-precursor biosynthesis
Pathway class: Fatty Acid and Lipid Biosynthesis; Lipopolysaccharide Biosynthesis
Linked pathways: lipid IVA -> Kdo transfer to lipid IVA I
Evidence: computational, experimental
References: PMID 21709257

Summary:
Lipid A is a major cell envelop component of Gram-negative bacteria. There is no evidence of existence of lipid A in plants. However many gene homologous of the pathway have been identified from the Arabidopsis genome. It suggests that plants may use a similar pathway in synthesizing structural-similar compounds.

Steps:
1. a (3R)-3-hydroxytetradecanoyl-[acp] + UDP-N-acetyl-α-D-glucosamine => a soluble [acyl-carrier protein] + UDP-3-O-[(3R)-3-hydroxymyristoyl]-N-acetyl-α-D-glucosamine (EC 2.3.1.129; UDPNACETYLGLUCOSAMACYLTRANS-RXN)
   enzyme: acyl-[acyl-carrier-protein]-UDP-N-acetylglucosamine O-acyltransferase, encoded by AT4G29540.2; evidence: computational
2. UDP-3-O-[(3R)-3-hydroxymyristoyl]-N-acetyl-α-D-glucosamine + H2O => UDP-3-O-(3-hydroxymyristoyl)-α-D-glucosamine + acetate (EC 3.5.1.108; UDPACYLGLCNACDEACETYL-RXN)
   enzyme: UDP-3-O-acyl-N-acetylglucosamine deacetylase, encoded by AT1G24793.1, AT1G25054.1, AT1G25210.2, AT1G25145.1; evidence: computational
3. a (3R)-3-hydroxytetradecanoyl-[acp] + UDP-3-O-(3-hydroxymyristoyl)-α-D-glucosamine => UDP-2-N,3-O-bis[(3R)-3-hydroxytetradecanoyl]-α-D-glucosamine + a soluble [acyl-carrier protein] + H+ (EC 2.3.1.191; UDPHYDROXYMYRGLUCOSAMNACETYLTRANS-RXN)
   enzyme: UDP-3-O-(3-hydroxymyristoyl)glucosamine N-acyltransferase, encoded by AT4G21220.1, AT4G05210.1; evidence: computational
4. H2O + UDP-2-N,3-O-bis[(3R)-3-hydroxytetradecanoyl]-α-D-glucosamine => 2 H+ + 2,3-bis[(3R)-3-hydroxymyristoyl]-α-D-glucosaminyl 1-phosphate + UMP (EC 3.6.1.54; LIPIDXSYNTHESIS-RXN)
   no enzyme is linked to this step in the database
5. 2,3-bis[(3R)-3-hydroxymyristoyl]-α-D-glucosaminyl 1-phosphate + UDP-2-N,3-O-bis[(3R)-3-hydroxytetradecanoyl]-α-D-glucosamine => H+ + lipid A disaccharide + UDP (EC 2.4.1.182; LIPIDADISACCHARIDESYNTH-RXN)
   enzyme: lipid-A-disaccharide synthase, encoded by AT2G04560.1; evidence: computational
6. lipid A disaccharide + ATP => H+ + lipid IVA + ADP (EC 2.7.1.130; TETRAACYLDISACC4KIN-RXN)
   enzyme: tetraacyldisaccharide 4'-kinase, encoded by AT3G20480.1; evidence: computational

Genes (9): LpxA, LpxC1, LpxC3, LpxC5, LpxC4, LpxD2, LpxD1, LpxB, LpxK
